MYOCD: pathway-derived functional interactions
Reactome functional interaction network. Organism: Homo sapiens.

MYOCD acts on and is inhibited (-) by [activation, inhibition, shared input] ELK1.
MYOCD is acted on by [expression control] EP300.
MYOCD is inhibited by (-) [inhibition, same complex] SRF.